A lipid-related gene of Macaca mulatta (LIPID MAPS Proteome Database).

Together, these records describe Pld5, phospholipase D family, member 5 (Macaca mulatta).